Pathway: L-leucine biosynthesis
Organism: Agrobacterium fabrum (strain C58 / ATCC 33970) (Agrobacterium tumefaciens (strain C58))

Class: Amino-acid biosynthesis

Sub-pathway: L-leucine from 3-methyl-2-oxobutanoate
Step 1 of 4: 2-isopropylmalate synthase, gene leuA (Atu2264), UniProt Q8UD63, EC 2.3.3.13
  3-methyl-2-oxobutanoate + acetyl-CoA + H2O = (2S)-2-isopropylmalate + CoA + H(+) [RHEA:21524]
  Cofactors: Mg(2+)
  Location: Cytoplasm
  Function: Catalyzes the condensation of the acetyl group of acetyl-CoA with 3-methyl-2-oxobutanoate (2-ketoisovalerate) to form 3-carboxy-3-hydroxy-4-methylpentanoate (2-isopropylmalate).
  Evidence for the pathway: by sequence model
Step 2 of 4: 3-isopropylmalate dehydratase large subunit, gene leuC (Atu2709), UniProt Q8UBY9, EC 4.2.1.33
  (2R,3S)-3-isopropylmalate = (2S)-2-isopropylmalate [RHEA:32287]
  Cofactors: [4Fe-4S] cluster
  Function: Catalyzes the isomerization between 2-isopropylmalate and 3-isopropylmalate, via the formation of 2-isopropylmaleate.
  Evidence for the pathway: by sequence model
Step 2 of 4: 3-isopropylmalate dehydratase small subunit, gene leuD (Atu2790), UniProt Q8UBR0, EC 4.2.1.33
  (2R,3S)-3-isopropylmalate = (2S)-2-isopropylmalate [RHEA:32287]
  Function: Catalyzes the isomerization between 2-isopropylmalate and 3-isopropylmalate, via the formation of 2-isopropylmaleate.
  Evidence for the pathway: by sequence model
Step 3 of 4: 3-isopropylmalate dehydrogenase, gene leuB (Atu2791), UniProt P24404, EC 1.1.1.85
  (2R,3S)-3-isopropylmalate + NAD(+) = 4-methyl-2-oxopentanoate + CO2 + NADH [RHEA:32271]
  Cofactors: Mg(2+), Mn(2+)
  Location: Cytoplasm
